iCHOv1: GLYCEROLIPID METABOLISM
Organism: Cricetulus griseus
1 reaction and 2 genes.

1. Alcohol dehydrogenase  glycerol  NADP, EC 1.1.1.372, 1.1.1.72, 1.1.1.21, 1.1.1.2
   D-Glyceraldehyde + H+ + NADPH ⇌ Glycerol + NADP+  (cytosol)
   Genes: LOC100757262 or Akr1b8